# CTBP1+CREBBP+HNF1A+TLE1 complex

Organism: Homo sapiens

## Subunits
C-terminal-binding protein 1 (CTBP1, UniProt Q13363), EC 1.1.1.-. Involved in controlling the equilibrium between tubular and stacked structures in the Golgi complex. Functions in brown adipose tissue (BAT) differentiation. Corepressor targeting diverse transcription regulators such as GLIS2. Has dehydrogenase activity
CREB-binding protein (CREBBP, UniProt Q92793), EC 2.3.1.48. Acetylates histones, giving a specific tag for transcriptional activation. Also acetylates non-histone proteins, like NCOA3 and FOXO1. Binds specifically to phosphorylated CREB and enhances its transcriptional activity toward cAMP-responsive genes. Acts as a coactivator of ALX1 in the presence of EP300.
Hepatocyte nuclear factor 1-alpha (HNF1A, UniProt P20823). Transcriptional activator that regulates the tissue specific expression of multiple genes, especially in pancreatic islet cells and in liver. Required for the expression of several liver specific genes. Binds to the inverted palindrome 5'-GTTAATNATTAAC-3'.
Transducin-like enhancer protein 1 (TLE1, UniProt Q04724). Transcriptional corepressor that binds to a number of transcription factors. Inhibits NF-kappa-B-regulated gene expression. Inhibits the transcriptional activation mediated by FOXA2, and by CTNNB1 and TCF family members in Wnt signaling. The effects of full-length TLE family members may be modulated by association with dominant-negative AES. Unusual function as coactivator for ESRRG.

## Reactions it takes part in
CTBP1+CREBBP+HNF1A+TLE1 complex => CTBP1+CREBBP+HNF1A+TLE1+CTNNB1+SMAD4 complex
Serine/threonine-protein kinase NLK + p => CTBP1+CREBBP+HNF1A+TLE1 complex
Histone deacetylase 1 (HDAC1) => CTBP1+CREBBP+HNF1A+TLE1 complex
CTBP1+CREBBP+HNF1A+TLE1 complex + CTBP1+CREBBP+HNF1A+TLE1+CTNNB1+SMAD4 complex => MYC+CCND1+PPARD complex